Ortholog: serine/threonine-protein phosphatase PGAM5
KEGG ortholog K15637
Symbol: PGAM5
EC: 3.1.3.16

## Pathways
  Mitophagy - animal (map04137)
  Necroptosis (map04217)
  TNF signaling pathway (map04668)

## Functional classification
  Enzymes > 3. Hydrolases > 3.1  Acting on ester bonds > 3.1.3  Phosphoric-monoester hydrolases > 3.1.3.16  protein-serine/threonine phosphatase

## Genes in model organisms
  Homo sapiens (human): PGAM5
  Mus musculus (house mouse): Pgam5
  Drosophila melanogaster (fruit fly): Pgam5, Pgam5-2
  Caenorhabditis elegans (nematode): pgam-5
  Rattus norvegicus (rat): Pgam5
  Danio rerio (zebrafish): pgam5
  Oryza sativa japonica (Japanese rice): 4327790

## Cross-references
  GO: 0004721

## References
  Takeda K et al. Mitochondrial phosphoglycerate mutase 5 uses alternate catalytic activity as a protein serine/threonine phosphatase to activate ASK1. Proc Natl Acad Sci U S A 106:12301-5 (2009) doi:10.1073/pnas.0901823106
